Compound: Melosatin A
KEGG compound C09221

Properties
- Formula: C21H23NO4
- Exact mass: 353.1627
- Mol weight: 353.41

Cross-references
- CAS: 64838-04-6
- PubChem: 11412
- ChEBI: 6739
- KNApSAcK: C00001746
- NIKKAJI: J19.533B
